Transport systems of one family in the Transporter Classification Database (Pore-Forming Toxins (Proteins and Peptides)).

Cytolysin, CylLL/CylLS (Hällgren et al. 2009).
Example: CylLL and CylLS of Enterococcus species [Gram-positive bacteria]
Substrates: molecule
Proteins: Q52052 - CLYLL aka EF0044 aka CYLL aka EF0525 - Enterococcus faecalis (Streptococcus faecalis) - 1 TMS; Q52053 - CLYLS aka EF0045 aka CYLS aka EF0526 - Enterococcus faecalis (Streptococcus faecalis)
PMIDs: 7961506

Type 2 lantibiotic of 62 aas and 1 TMS
Example: Lantibiotic of Eubacterium plexicaudatum ASF492
Protein: N2A3B2 - Type 2 lantibiotic - Eubacterium plexicaudatum ASF492 - 1 TMS

Type 2 lantibiotic of 53 aas and 1 TMS
Example: Lantibiotic of Bacillus thuringiensis
Protein: WP_097913740 - WP_097913740.1 lichenicidin A2 family type 2 lantibiotic - Bacillus thuringiensis

Mersacidin/lichenicidin family type 2 lantibiotic, partial, of 74 aas and 1 TMS.
Example: Lantibiotic of Bacillus cereus
Protein: WP_088339242 - WP_088339242.1 mersacidin/lichenicidin family type 2 lantibiotic, partial - Bacillus cereus

Type 2 lantibiotic of 106 aas and 1 TMS
Example: Lantibiotic of Lactobacillus gastricus
Protein: WP_082601378.1 - type 2 lantibiotic - Lactobacillus gastricus

Type 2 lantibiotic, SP_1948 family of 78 aas and 1 TMS
Example: Lantibiotic of Mycobacteroides abscessus
Protein: SIJ40885.1 - type 2 lantibiotic, SP_1948 family - Mycobacteroides abscessus subsp. abscessus

Type 2 lantibiotic of 70 aas and 1 TMS
Example: Lantibiotic of an unclassified Actinomyces specie
Protein: WP_103061646.1 - MULTISPECIES: type 2 lantibiotic - unclassified Actinomyces - 1 TMS

Type 2 lantibiotic of 69 aas and 1 TMS.
Example: Lantibiotic of Robinsoniella sp.
Protein: WP_044289661.1 - MULTISPECIES: type 2 lantibiotic - Robinsoniella - 1 TMS

Uncharacterized protein of 62 aas and 1 TMS
Example: UP of Paenibacillus zanthoxyli
Protein: WP_025692287.1 - hypothetical protein - Paenibacillus zanthoxyli - 1 TMS

Type 2 lantibiotic of 61 aas and 1 TMS
Example: Lantibiotic of Lactobacillus reuteri
Protein: WP_123835768.1 - type 2 lantibiotic - Lactobacillus reuteri

Type 2 lantibiotic, SP_1948 family of 132 aas and 1 TMS.
Example: Lantibiotic of Pilibacter termitis
Protein: SJZ41312.1 - type 2 lantibiotic, SP_1948 family - Pilibacter termitis - 1 TMS

Type 2 lantibiotic of 56 aas and 1 TMS
Example: Lantibiotic of Pilibacter termitis
Protein: WP_078806213.1 - type 2 lantibiotic - Pilibacter termitis

Type 2 lantibiotic, partial, of 47 aas and 1 TMS
Example: Lantibiotic of Geobacillus yumthangensis
Protein: WP_097354899.1 - type 2 lantibiotic, partial - Geobacillus yumthangensis - 1 TMS

Type 2 lantibiotic of 60 aas and 1 TMS
Example: Lantibiotic of Ruminococcus gnavus
Protein: WP_118013842.1 - type 2 lantibiotic [[Ruminococcus] gnavus] - [Ruminococcus] gnavus

Uncharacterized protein of 71 aas and 1 TMS
Example: UP of Lachnospira pectinoschiza
Protein: WP_074521560.1 - hypothetical protein - Lachnospira pectinoschiza - 1 TMS

Uncharacterized protein of 59 aas and 1 TMS
Example: UP of Planococcus maitriensis
Protein: WP_112233225.1 - hypothetical protein - Planococcus maitriensis - 1 TMS

Uncharacterized protein of 63 aas and 1 TMS.
Example: UP of Lachnospira pectinoschiza
Protein: WP_074521559.1 - hypothetical protein - Lachnospira pectinoschiza - 1 TMS

Class II lanthipeptide, LchA2/BrtA2 family of 60 aas and 1 TMS.
Example: LchA2 of Paenibacillus zeisoli
Substrates: molecule
Protein: WP_127199127.1 - class II lanthipeptide, LchA2/BrtA2 family - Paenibacillus zeisoli

Class II lanthipeptide, LchA2/BrtA2 family of 60 aas with 1 TMS.
Example: Lanthipeptide of Microbacterium sp.
Protein: WP_353112414 - WP_353112414.1 class II lanthipeptide, LchA2/BrtA2 family - Microbacterium sp. - 1 TMS

Plantaricin C of 82 aas and 1 TMS (Kim et al. 2020).
Example: Plantaricin C of Clostridiales bacterium FE2011
Substrates: molecule
Protein: QTE69793.1 - plantaricin C family lantibiotic - Clostridiales bacterium FE2011 - 1 TMS

Plantaricin C family lantibiotic of 81 aas and 1 TMS.
Example: Plantaricin C of Clostridiales bacterium FE2011
Protein: RCX19464.1 - hypothetical protein DFR58_103211 - Anaerobacterium chartisolvens

Name of this entry: The Two-component Enterococcus faecalis Cytolysin (EFC) Family (TC 1.C.60).